RHEA:63900: 2 3-(4-hydroxyphenyl)pyruvate + 2 ATP + H2O = (2S)-2-(4-hydoxybenzyl)-3-(4-hydroxyphenyl)-2-furonol carboxylate + 2 AMP + 2 diphosphate + H(+)

Left side:
- 2 x 3-(4-hydroxyphenyl)pyruvate: CHEBI:36242; formula C9H7O4, charge -1; SMILES O=C([O-])C(=O)Cc1ccc(O)cc1
- 2 x ATP [ATP(4−)]: CHEBI:30616; formula C10H12N5O13P3, charge -4; SMILES Nc1ncnc2c1ncn2[C@@H]1O[C@H](COP(=O)([O-])OP(=O)([O-])OP(=O)([O-])[O-])[C@@H](O)[C@H]1O
- H2O [water]: CHEBI:15377; formula H2O, charge 0; SMILES O
Right side:
- (2S)-2-(4-hydoxybenzyl)-3-(4-hydroxyphenyl)-2-furonol carboxylate: CHEBI:149630; formula C18H13O7, charge -1; SMILES O=C1O[C@](Cc2ccc(O)cc2)(C(=O)[O-])C(c2ccc(O)cc2)=C1O
- H(+) [hydron]: CHEBI:15378; formula H, charge 1; SMILES [H+]
- 2 x AMP [adenosine 5'-monophosphate(2−)]: CHEBI:456215; formula C10H12N5O7P, charge -2; SMILES Nc1ncnc2c1ncn2[C@@H]1O[C@H](COP(=O)([O-])[O-])[C@@H](O)[C@H]1O
- 2 x diphosphate [diphosphate(3−)]: CHEBI:33019; formula HO7P2, charge -3; SMILES O=P([O-])([O-])OP(=O)([O-])O
Reaction SMILES (left to right): O=C([O-])C(=O)CC1=CC=C(O)C=C1.O=C([O-])C(=O)CC1=CC=C(O)C=C1.NC1=NC=NC2=C1N=CN2[C@@H]1O[C@H](COP(=O)([O-])OP(=O)([O-])OP(=O)([O-])[O-])[C@@H](O)[C@H]1O.NC1=NC=NC2=C1N=CN2[C@@H]1O[C@H](COP(=O)([O-])OP(=O)([O-])OP(=O)([O-])[O-])[C@@H](O)[C@H]1O.[H]O[H]>>O=C1O[C@](CC2=CC=C(O)C=C2)(C(=O)[O-])C(C2=CC=C(O)C=C2)=C1O.NC1=NC=NC2=C1N=CN2[C@@H]1O[C@H](COP(=O)([O-])[O-])[C@@H](O)[C@H]1O.NC1=NC=NC2=C1N=CN2[C@@H]1O[C@H](COP(=O)([O-])[O-])[C@@H](O)[C@H]1O.O=P([O-])([O-])OP(=O)([O-])O.O=P([O-])([O-])OP(=O)([O-])O.[H+]
Status: approved, chemically balanced.

Enzymes curated in Swiss-Prot (1 proteins, 1 organisms):
- Aspergillus terreus (strain NIH 2624 / FGSC A1156): btyA, Nonribosomal peptide synthetase btyA (Q0CU19; physiological direction left-to-right; experimental; PMID:29305695)

Literature: PMID:29305695
